Relations of Homo sapiens ATP1B2 in Comparative Toxicogenomics Database, through Pathway Commons
This database curates links between chemicals and genes. Its gene-to-gene pairs are inferred by rule, often only because both genes are linked to the same chemical, so the cited papers may not show a direct effect.

ATP1B2 has its expression controlled by INS [PMID 28628672]; NOG [PMID 27188386]; PPARA [PMID 19710929].
ATP1B2 is affected by 3-isobutyl-1-methyl-7H-xanthine [PMID 28628672]; 5-aza-2'-deoxycytidine [PMID 16865689]; Lactic Acid [PMID 30851411]; N(alpha)-methyl-L-tryptophan [PMID 31054353]; Resveratrol [PMID 23557933]; S-(1,2-dichlorovinyl)-L-cysteine [PMID 35811015]; Y-27632 [PMID 20878077]; acrylamide [PMID 28959563, 32763439]; aldehyde [PMID 25014914]; atrazine [PMID 22378314]; benzo[a]pyrene [PMID 20064835, 27901495]; bis(2-ethylhexyl) phthalate [PMID 31163220]; bisphenol F [PMID 28628672]; butanal [PMID 26079696]; dexamethasone [PMID 28628672]; dorsomorphin [PMID 27188386]; entinostat [PMID 26272509, 27188386]; indometacin [PMID 28628672]; lead(0) [PMID 28903495]; lipopolysaccharide [PMID 35811015]; methylisothiazolinone [PMID 31629900]; methylmercury chloride [PMID 28001369]; naphthoquinone [PMID 23811387]; nickel atom [PMID 25583101]; pentanal [PMID 26079696].
ATP1B2 is affected by pirinixic acid [PMID 19710929]; propanal [PMID 26079696]; sunitinib [PMID 31533062]; thimerosal [PMID 27188386]; trichostatin A [PMID 16865689]; triclosan [PMID 30510588]; urethane [PMID 28818685]; valproic acid [PMID 25979313, 28001369, 29154799].